A KEGG ortholog group

## Functional classification
- KEGG Orthology (KO) > Brite Hierarchies > Protein families: genetic information processing > Chromosome and associated proteins
- Chromosome and associated proteins > Eukaryotic type > Centromeric chromatin formation proteins > Kinetochore proteins > CPC (chromosomal passenger complex)

Name of this ortholog: inner centromere protein
KEGG ortholog K11515
Symbol: INCENP

## Genes in model organisms
- Homo sapiens (human): INCENP
- Mus musculus (house mouse): Incenp
- Caenorhabditis elegans (nematode): icp-1
- Rattus norvegicus (rat): Incenp
- Danio rerio (zebrafish): incenp

## References
- Li X et al. Direct association with inner centromere protein (INCENP) activates the novel chromosomal passenger protein, Aurora-C. J Biol Chem 279:47201-11 (2004) doi:10.1074/jbc.M403029200
- Honda R et al. Exploring the functional interactions between Aurora B, INCENP, and survivin in mitosis. Mol Biol Cell 14:3325-41 (2003) doi:10.1091/mbc.E02-11-0769
